4-(5-benzo(1,3)dioxol-5-yl-4-pyridin-2-yl-1H-imidazol-2-yl)benzamide (part 51 of 119)
Homo sapiens, Comparative Toxicogenomics Database, MeSH C459179

- [NOG protein co-treated with Valproic Acid co-treated with dorsomorphin co-treated with 4-(5-benzo(1,3)dioxol-5-yl-4-pyridin-2-yl-1H-imidazol-2-yl)benzamide] results in increased expression of HMOX2 mRNA (PMID 27188386)
- [NOG protein co-treated with belinostat co-treated with dorsomorphin co-treated with 4-(5-benzo(1,3)dioxol-5-yl-4-pyridin-2-yl-1H-imidazol-2-yl)benzamide] results in increased expression of HMX2 mRNA (PMID 27188386)
- [NOG protein co-treated with entinostat co-treated with dorsomorphin co-treated with 4-(5-benzo(1,3)dioxol-5-yl-4-pyridin-2-yl-1H-imidazol-2-yl)benzamide] results in increased expression of HMX2 mRNA (PMID 27188386)
- [NOG protein co-treated with Panobinostat co-treated with dorsomorphin co-treated with 4-(5-benzo(1,3)dioxol-5-yl-4-pyridin-2-yl-1H-imidazol-2-yl)benzamide] results in increased expression of HMX2 mRNA (PMID 27188386)
- [NOG protein co-treated with Vorinostat co-treated with dorsomorphin co-treated with 4-(5-benzo(1,3)dioxol-5-yl-4-pyridin-2-yl-1H-imidazol-2-yl)benzamide] results in increased expression of HMX2 mRNA (PMID 27188386)
- [NOG protein co-treated with mercuric bromide co-treated with dorsomorphin co-treated with 4-(5-benzo(1,3)dioxol-5-yl-4-pyridin-2-yl-1H-imidazol-2-yl)benzamide] results in increased expression of HNMT mRNA (PMID 27188386)
- [NOG protein co-treated with Panobinostat co-treated with dorsomorphin co-treated with 4-(5-benzo(1,3)dioxol-5-yl-4-pyridin-2-yl-1H-imidazol-2-yl)benzamide] results in increased expression of HNMT mRNA (PMID 27188386)
- [NOG protein co-treated with Phenylmercuric Acetate co-treated with dorsomorphin co-treated with 4-(5-benzo(1,3)dioxol-5-yl-4-pyridin-2-yl-1H-imidazol-2-yl)benzamide] results in increased expression of HNMT mRNA (PMID 27188386)
- [NOG protein co-treated with trichostatin A co-treated with dorsomorphin co-treated with 4-(5-benzo(1,3)dioxol-5-yl-4-pyridin-2-yl-1H-imidazol-2-yl)benzamide] results in increased expression of HNMT mRNA (PMID 27188386)
- [NOG protein co-treated with Valproic Acid co-treated with dorsomorphin co-treated with 4-(5-benzo(1,3)dioxol-5-yl-4-pyridin-2-yl-1H-imidazol-2-yl)benzamide] results in increased expression of HNMT mRNA (PMID 27188386)
- [NOG protein co-treated with Vorinostat co-treated with dorsomorphin co-treated with 4-(5-benzo(1,3)dioxol-5-yl-4-pyridin-2-yl-1H-imidazol-2-yl)benzamide] results in increased expression of HNMT mRNA (PMID 27188386)
- [NOG protein co-treated with p-Chloromercuribenzoic Acid co-treated with dorsomorphin co-treated with 4-(5-benzo(1,3)dioxol-5-yl-4-pyridin-2-yl-1H-imidazol-2-yl)benzamide] results in increased expression of HNRNPA2B1 mRNA (PMID 27188386)
- [NOG protein co-treated with trichostatin A co-treated with dorsomorphin co-treated with 4-(5-benzo(1,3)dioxol-5-yl-4-pyridin-2-yl-1H-imidazol-2-yl)benzamide] results in decreased expression of HNRNPC mRNA (PMID 27188386)
- [NOG protein co-treated with Valproic Acid co-treated with dorsomorphin co-treated with 4-(5-benzo(1,3)dioxol-5-yl-4-pyridin-2-yl-1H-imidazol-2-yl)benzamide] results in decreased expression of HNRNPC mRNA (PMID 27188386)
- [NOG protein co-treated with Phenylmercuric Acetate co-treated with dorsomorphin co-treated with 4-(5-benzo(1,3)dioxol-5-yl-4-pyridin-2-yl-1H-imidazol-2-yl)benzamide] results in decreased expression of HNRNPD mRNA (PMID 27188386)
- [NOG protein co-treated with Phenylmercuric Acetate co-treated with dorsomorphin co-treated with 4-(5-benzo(1,3)dioxol-5-yl-4-pyridin-2-yl-1H-imidazol-2-yl)benzamide] results in decreased expression of HNRNPH1 mRNA (PMID 27188386)
- [NOG protein co-treated with Valproic Acid co-treated with dorsomorphin co-treated with 4-(5-benzo(1,3)dioxol-5-yl-4-pyridin-2-yl-1H-imidazol-2-yl)benzamide] results in decreased expression of HNRNPH1 mRNA (PMID 27188386)
- [NOG protein co-treated with Phenylmercuric Acetate co-treated with dorsomorphin co-treated with 4-(5-benzo(1,3)dioxol-5-yl-4-pyridin-2-yl-1H-imidazol-2-yl)benzamide] results in decreased expression of HNRNPH3 mRNA (PMID 27188386)
- [NOG protein co-treated with Valproic Acid co-treated with dorsomorphin co-treated with 4-(5-benzo(1,3)dioxol-5-yl-4-pyridin-2-yl-1H-imidazol-2-yl)benzamide] results in decreased expression of HNRNPH3 mRNA (PMID 27188386)
- [NOG protein co-treated with p-Chloromercuribenzoic Acid co-treated with dorsomorphin co-treated with 4-(5-benzo(1,3)dioxol-5-yl-4-pyridin-2-yl-1H-imidazol-2-yl)benzamide] results in increased expression of HNRNPL mRNA (PMID 27188386)
- [NOG protein co-treated with trichostatin A co-treated with dorsomorphin co-treated with 4-(5-benzo(1,3)dioxol-5-yl-4-pyridin-2-yl-1H-imidazol-2-yl)benzamide] results in decreased expression of HNRNPLL mRNA (PMID 27188386)
- [NOG protein co-treated with mercuric bromide co-treated with dorsomorphin co-treated with 4-(5-benzo(1,3)dioxol-5-yl-4-pyridin-2-yl-1H-imidazol-2-yl)benzamide] results in decreased expression of HNRNPR mRNA (PMID 27188386)
- [NOG protein co-treated with Panobinostat co-treated with dorsomorphin co-treated with 4-(5-benzo(1,3)dioxol-5-yl-4-pyridin-2-yl-1H-imidazol-2-yl)benzamide] results in decreased expression of HNRNPR mRNA (PMID 27188386)
- [NOG protein co-treated with Phenylmercuric Acetate co-treated with dorsomorphin co-treated with 4-(5-benzo(1,3)dioxol-5-yl-4-pyridin-2-yl-1H-imidazol-2-yl)benzamide] results in decreased expression of HNRNPR mRNA (PMID 27188386)
- [NOG protein co-treated with Valproic Acid co-treated with dorsomorphin co-treated with 4-(5-benzo(1,3)dioxol-5-yl-4-pyridin-2-yl-1H-imidazol-2-yl)benzamide] results in decreased expression of HNRNPR mRNA (PMID 27188386)
- [NOG protein co-treated with Phenylmercuric Acetate co-treated with dorsomorphin co-treated with 4-(5-benzo(1,3)dioxol-5-yl-4-pyridin-2-yl-1H-imidazol-2-yl)benzamide] results in decreased expression of HNRNPU mRNA (PMID 27188386)
- [NOG protein co-treated with Valproic Acid co-treated with dorsomorphin co-treated with 4-(5-benzo(1,3)dioxol-5-yl-4-pyridin-2-yl-1H-imidazol-2-yl)benzamide] affects the expression of HNRNPU mRNA (PMID 27188386)
- [NOG protein co-treated with entinostat co-treated with dorsomorphin co-treated with 4-(5-benzo(1,3)dioxol-5-yl-4-pyridin-2-yl-1H-imidazol-2-yl)benzamide] results in decreased expression of HOMEZ mRNA (PMID 27188386)
- [NOG protein co-treated with Panobinostat co-treated with dorsomorphin co-treated with 4-(5-benzo(1,3)dioxol-5-yl-4-pyridin-2-yl-1H-imidazol-2-yl)benzamide] results in decreased expression of HOMEZ mRNA (PMID 27188386)
- [NOG protein co-treated with Valproic Acid co-treated with dorsomorphin co-treated with 4-(5-benzo(1,3)dioxol-5-yl-4-pyridin-2-yl-1H-imidazol-2-yl)benzamide] results in decreased expression of HOMEZ mRNA (PMID 27188386)
- [NOG protein co-treated with p-Chloromercuribenzoic Acid co-treated with dorsomorphin co-treated with 4-(5-benzo(1,3)dioxol-5-yl-4-pyridin-2-yl-1H-imidazol-2-yl)benzamide] results in decreased expression of HOPX mRNA (PMID 27188386)
- [NOG protein co-treated with Phenylmercuric Acetate co-treated with dorsomorphin co-treated with 4-(5-benzo(1,3)dioxol-5-yl-4-pyridin-2-yl-1H-imidazol-2-yl)benzamide] results in decreased expression of HOPX mRNA (PMID 27188386)
- [NOG protein co-treated with trichostatin A co-treated with dorsomorphin co-treated with 4-(5-benzo(1,3)dioxol-5-yl-4-pyridin-2-yl-1H-imidazol-2-yl)benzamide] results in increased expression of HOPX mRNA (PMID 27188386)
- [NOG protein co-treated with Valproic Acid co-treated with dorsomorphin co-treated with 4-(5-benzo(1,3)dioxol-5-yl-4-pyridin-2-yl-1H-imidazol-2-yl)benzamide] results in increased expression of HOPX mRNA (PMID 27188386)
- [NOG protein co-treated with entinostat co-treated with dorsomorphin co-treated with 4-(5-benzo(1,3)dioxol-5-yl-4-pyridin-2-yl-1H-imidazol-2-yl)benzamide] results in increased expression of HOXA1 mRNA (PMID 27188386)
- [NOG protein co-treated with Panobinostat co-treated with dorsomorphin co-treated with 4-(5-benzo(1,3)dioxol-5-yl-4-pyridin-2-yl-1H-imidazol-2-yl)benzamide] results in increased expression of HOXA1 mRNA (PMID 27188386)
- [NOG protein co-treated with Valproic Acid co-treated with dorsomorphin co-treated with 4-(5-benzo(1,3)dioxol-5-yl-4-pyridin-2-yl-1H-imidazol-2-yl)benzamide] results in increased expression of HOXA1 mRNA (PMID 27188386)
- [Chir 99021 co-treated with 4-(5-benzo(1,3)dioxol-5-yl-4-pyridin-2-yl-1H-imidazol-2-yl)benzamide] results in increased expression of HOXB1 mRNA (PMID 31711903)
- [Chir 99021 co-treated with 4-(5-benzo(1,3)dioxol-5-yl-4-pyridin-2-yl-1H-imidazol-2-yl)benzamide] results in increased expression of HOXB3 mRNA (PMID 31711903)
- 4-(5-benzo(1,3)dioxol-5-yl-4-pyridin-2-yl-1H-imidazol-2-yl)benzamide affects the reaction [Chir 99021 results in increased expression of HOXB5 mRNA] (PMID 31711903)
- Tretinoin affects the reaction [4-(5-benzo(1,3)dioxol-5-yl-4-pyridin-2-yl-1H-imidazol-2-yl)benzamide affects the reaction [Chir 99021 results in increased expression of HOXB5 mRNA]] (PMID 31711903)
- 4-(5-benzo(1,3)dioxol-5-yl-4-pyridin-2-yl-1H-imidazol-2-yl)benzamide promotes the reaction [Chir 99021 results in increased expression of HOXB7 mRNA] (PMID 31711903)
- [Chir 99021 co-treated with 4-(5-benzo(1,3)dioxol-5-yl-4-pyridin-2-yl-1H-imidazol-2-yl)benzamide] results in increased expression of HOXB9 mRNA (PMID 31711903)
- [NOG protein co-treated with Vorinostat co-treated with dorsomorphin co-treated with 4-(5-benzo(1,3)dioxol-5-yl-4-pyridin-2-yl-1H-imidazol-2-yl)benzamide] results in decreased expression of HOXB9 mRNA (PMID 27188386)
- [NOG protein co-treated with Valproic Acid co-treated with dorsomorphin co-treated with 4-(5-benzo(1,3)dioxol-5-yl-4-pyridin-2-yl-1H-imidazol-2-yl)benzamide] results in increased expression of HPCAL1 mRNA (PMID 27188386)
- [NOG protein co-treated with belinostat co-treated with dorsomorphin co-treated with 4-(5-benzo(1,3)dioxol-5-yl-4-pyridin-2-yl-1H-imidazol-2-yl)benzamide] results in increased expression of HPDL mRNA (PMID 27188386)
- [NOG protein co-treated with entinostat co-treated with dorsomorphin co-treated with 4-(5-benzo(1,3)dioxol-5-yl-4-pyridin-2-yl-1H-imidazol-2-yl)benzamide] results in increased expression of HPDL mRNA (PMID 27188386)
- [NOG protein co-treated with Panobinostat co-treated with dorsomorphin co-treated with 4-(5-benzo(1,3)dioxol-5-yl-4-pyridin-2-yl-1H-imidazol-2-yl)benzamide] results in increased expression of HPDL mRNA (PMID 27188386)
- [NOG protein co-treated with trichostatin A co-treated with dorsomorphin co-treated with 4-(5-benzo(1,3)dioxol-5-yl-4-pyridin-2-yl-1H-imidazol-2-yl)benzamide] results in increased expression of HPDL mRNA (PMID 27188386)
- [NOG protein co-treated with Valproic Acid co-treated with dorsomorphin co-treated with 4-(5-benzo(1,3)dioxol-5-yl-4-pyridin-2-yl-1H-imidazol-2-yl)benzamide] results in increased expression of HPDL mRNA (PMID 27188386)
- [NOG protein co-treated with Vorinostat co-treated with dorsomorphin co-treated with 4-(5-benzo(1,3)dioxol-5-yl-4-pyridin-2-yl-1H-imidazol-2-yl)benzamide] results in increased expression of HPDL mRNA (PMID 27188386)
- [NOG protein co-treated with entinostat co-treated with dorsomorphin co-treated with 4-(5-benzo(1,3)dioxol-5-yl-4-pyridin-2-yl-1H-imidazol-2-yl)benzamide] results in increased expression of HPGD mRNA (PMID 27188386)
- [NOG protein co-treated with mercuric bromide co-treated with dorsomorphin co-treated with 4-(5-benzo(1,3)dioxol-5-yl-4-pyridin-2-yl-1H-imidazol-2-yl)benzamide] results in increased expression of HPGD mRNA (PMID 27188386)
- [NOG protein co-treated with Panobinostat co-treated with dorsomorphin co-treated with 4-(5-benzo(1,3)dioxol-5-yl-4-pyridin-2-yl-1H-imidazol-2-yl)benzamide] results in increased expression of HPGD mRNA (PMID 27188386)
- [NOG protein co-treated with Valproic Acid co-treated with dorsomorphin co-treated with 4-(5-benzo(1,3)dioxol-5-yl-4-pyridin-2-yl-1H-imidazol-2-yl)benzamide] results in increased expression of HPGD mRNA (PMID 27188386)
- [NOG protein co-treated with Valproic Acid co-treated with dorsomorphin co-treated with 4-(5-benzo(1,3)dioxol-5-yl-4-pyridin-2-yl-1H-imidazol-2-yl)benzamide] results in increased expression of HPRT1 mRNA (PMID 27188386)
- [NOG protein co-treated with entinostat co-treated with dorsomorphin co-treated with 4-(5-benzo(1,3)dioxol-5-yl-4-pyridin-2-yl-1H-imidazol-2-yl)benzamide] results in increased expression of HPS1 mRNA (PMID 27188386)
- [NOG protein co-treated with Panobinostat co-treated with dorsomorphin co-treated with 4-(5-benzo(1,3)dioxol-5-yl-4-pyridin-2-yl-1H-imidazol-2-yl)benzamide] results in increased expression of HPS1 mRNA (PMID 27188386)
- [NOG protein co-treated with Phenylmercuric Acetate co-treated with dorsomorphin co-treated with 4-(5-benzo(1,3)dioxol-5-yl-4-pyridin-2-yl-1H-imidazol-2-yl)benzamide] results in increased expression of HPS1 mRNA (PMID 27188386)
- [NOG protein co-treated with Valproic Acid co-treated with dorsomorphin co-treated with 4-(5-benzo(1,3)dioxol-5-yl-4-pyridin-2-yl-1H-imidazol-2-yl)benzamide] results in increased expression of HPS1 mRNA (PMID 27188386)
- [NOG protein co-treated with p-Chloromercuribenzoic Acid co-treated with dorsomorphin co-treated with 4-(5-benzo(1,3)dioxol-5-yl-4-pyridin-2-yl-1H-imidazol-2-yl)benzamide] results in decreased expression of HPS3 mRNA (PMID 27188386)
- [NOG protein co-treated with Valproic Acid co-treated with dorsomorphin co-treated with 4-(5-benzo(1,3)dioxol-5-yl-4-pyridin-2-yl-1H-imidazol-2-yl)benzamide] results in increased expression of HPS3 mRNA (PMID 27188386)
- [NOG protein co-treated with Valproic Acid co-treated with dorsomorphin co-treated with 4-(5-benzo(1,3)dioxol-5-yl-4-pyridin-2-yl-1H-imidazol-2-yl)benzamide] results in decreased expression of HPS4 mRNA (PMID 27188386)
- [NOG protein co-treated with Phenylmercuric Acetate co-treated with dorsomorphin co-treated with 4-(5-benzo(1,3)dioxol-5-yl-4-pyridin-2-yl-1H-imidazol-2-yl)benzamide] results in increased expression of HPSE mRNA (PMID 27188386)
- [NOG protein co-treated with Valproic Acid co-treated with dorsomorphin co-treated with 4-(5-benzo(1,3)dioxol-5-yl-4-pyridin-2-yl-1H-imidazol-2-yl)benzamide] results in increased expression of HPSE mRNA (PMID 27188386)
- [NOG protein co-treated with Phenylmercuric Acetate co-treated with dorsomorphin co-treated with 4-(5-benzo(1,3)dioxol-5-yl-4-pyridin-2-yl-1H-imidazol-2-yl)benzamide] results in decreased expression of HPSE2 mRNA (PMID 27188386)
- [NOG protein co-treated with mercuric bromide co-treated with dorsomorphin co-treated with 4-(5-benzo(1,3)dioxol-5-yl-4-pyridin-2-yl-1H-imidazol-2-yl)benzamide] results in increased expression of HRH3 mRNA (PMID 27188386)
- [NOG protein co-treated with p-Chloromercuribenzoic Acid co-treated with dorsomorphin co-treated with 4-(5-benzo(1,3)dioxol-5-yl-4-pyridin-2-yl-1H-imidazol-2-yl)benzamide] results in increased expression of HRH3 mRNA (PMID 27188386)
- [NOG protein co-treated with entinostat co-treated with dorsomorphin co-treated with 4-(5-benzo(1,3)dioxol-5-yl-4-pyridin-2-yl-1H-imidazol-2-yl)benzamide] results in increased expression of HRK mRNA (PMID 27188386)
- [NOG protein co-treated with mercuric bromide co-treated with dorsomorphin co-treated with 4-(5-benzo(1,3)dioxol-5-yl-4-pyridin-2-yl-1H-imidazol-2-yl)benzamide] results in increased expression of HRK mRNA (PMID 27188386)
- [NOG protein co-treated with Panobinostat co-treated with dorsomorphin co-treated with 4-(5-benzo(1,3)dioxol-5-yl-4-pyridin-2-yl-1H-imidazol-2-yl)benzamide] results in increased expression of HRK mRNA (PMID 27188386)
- [NOG protein co-treated with p-Chloromercuribenzoic Acid co-treated with dorsomorphin co-treated with 4-(5-benzo(1,3)dioxol-5-yl-4-pyridin-2-yl-1H-imidazol-2-yl)benzamide] results in increased expression of HRK mRNA (PMID 27188386)
- [NOG protein co-treated with Phenylmercuric Acetate co-treated with dorsomorphin co-treated with 4-(5-benzo(1,3)dioxol-5-yl-4-pyridin-2-yl-1H-imidazol-2-yl)benzamide] results in increased expression of HRK mRNA (PMID 27188386)
- [NOG protein co-treated with Vorinostat co-treated with dorsomorphin co-treated with 4-(5-benzo(1,3)dioxol-5-yl-4-pyridin-2-yl-1H-imidazol-2-yl)benzamide] results in increased expression of HRK mRNA (PMID 27188386)
- [NOG protein co-treated with mercuric bromide co-treated with dorsomorphin co-treated with 4-(5-benzo(1,3)dioxol-5-yl-4-pyridin-2-yl-1H-imidazol-2-yl)benzamide] results in increased expression of HS3ST1 mRNA (PMID 27188386)
- [NOG protein co-treated with Phenylmercuric Acetate co-treated with dorsomorphin co-treated with 4-(5-benzo(1,3)dioxol-5-yl-4-pyridin-2-yl-1H-imidazol-2-yl)benzamide] results in increased expression of HS3ST1 mRNA (PMID 27188386)
- [NOG protein co-treated with Valproic Acid co-treated with dorsomorphin co-treated with 4-(5-benzo(1,3)dioxol-5-yl-4-pyridin-2-yl-1H-imidazol-2-yl)benzamide] results in increased expression of HS3ST1 mRNA (PMID 27188386)
- [NOG protein co-treated with mercuric bromide co-treated with dorsomorphin co-treated with 4-(5-benzo(1,3)dioxol-5-yl-4-pyridin-2-yl-1H-imidazol-2-yl)benzamide] results in decreased expression of HS3ST3A1 mRNA (PMID 27188386)
- [NOG protein co-treated with trichostatin A co-treated with dorsomorphin co-treated with 4-(5-benzo(1,3)dioxol-5-yl-4-pyridin-2-yl-1H-imidazol-2-yl)benzamide] results in decreased expression of HS3ST3A1 mRNA (PMID 27188386)
- [NOG protein co-treated with Valproic Acid co-treated with dorsomorphin co-treated with 4-(5-benzo(1,3)dioxol-5-yl-4-pyridin-2-yl-1H-imidazol-2-yl)benzamide] results in decreased expression of HS3ST3A1 mRNA (PMID 27188386)
- [NOG protein co-treated with entinostat co-treated with dorsomorphin co-treated with 4-(5-benzo(1,3)dioxol-5-yl-4-pyridin-2-yl-1H-imidazol-2-yl)benzamide] results in decreased expression of HS3ST3B1 mRNA (PMID 27188386)
- [NOG protein co-treated with mercuric bromide co-treated with dorsomorphin co-treated with 4-(5-benzo(1,3)dioxol-5-yl-4-pyridin-2-yl-1H-imidazol-2-yl)benzamide] results in decreased expression of HS3ST3B1 mRNA (PMID 27188386)
- [NOG protein co-treated with Panobinostat co-treated with dorsomorphin co-treated with 4-(5-benzo(1,3)dioxol-5-yl-4-pyridin-2-yl-1H-imidazol-2-yl)benzamide] results in decreased expression of HS3ST3B1 mRNA (PMID 27188386)
- [NOG protein co-treated with p-Chloromercuribenzoic Acid co-treated with dorsomorphin co-treated with 4-(5-benzo(1,3)dioxol-5-yl-4-pyridin-2-yl-1H-imidazol-2-yl)benzamide] results in decreased expression of HS3ST3B1 mRNA (PMID 27188386)
- [NOG protein co-treated with Phenylmercuric Acetate co-treated with dorsomorphin co-treated with 4-(5-benzo(1,3)dioxol-5-yl-4-pyridin-2-yl-1H-imidazol-2-yl)benzamide] results in decreased expression of HS3ST3B1 mRNA (PMID 27188386)
- [NOG protein co-treated with trichostatin A co-treated with dorsomorphin co-treated with 4-(5-benzo(1,3)dioxol-5-yl-4-pyridin-2-yl-1H-imidazol-2-yl)benzamide] results in decreased expression of HS3ST3B1 mRNA (PMID 27188386)
- [NOG protein co-treated with Valproic Acid co-treated with dorsomorphin co-treated with 4-(5-benzo(1,3)dioxol-5-yl-4-pyridin-2-yl-1H-imidazol-2-yl)benzamide] results in decreased expression of HS3ST3B1 mRNA (PMID 27188386)
- [NOG protein co-treated with Vorinostat co-treated with dorsomorphin co-treated with 4-(5-benzo(1,3)dioxol-5-yl-4-pyridin-2-yl-1H-imidazol-2-yl)benzamide] results in decreased expression of HS3ST3B1 mRNA (PMID 27188386)
- [NOG protein co-treated with Phenylmercuric Acetate co-treated with dorsomorphin co-treated with 4-(5-benzo(1,3)dioxol-5-yl-4-pyridin-2-yl-1H-imidazol-2-yl)benzamide] results in increased expression of HS3ST4 mRNA (PMID 27188386)
- [NOG protein co-treated with Vorinostat co-treated with dorsomorphin co-treated with 4-(5-benzo(1,3)dioxol-5-yl-4-pyridin-2-yl-1H-imidazol-2-yl)benzamide] results in decreased expression of HS3ST4 mRNA (PMID 27188386)
- [NOG protein co-treated with entinostat co-treated with dorsomorphin co-treated with 4-(5-benzo(1,3)dioxol-5-yl-4-pyridin-2-yl-1H-imidazol-2-yl)benzamide] results in increased expression of HS3ST5 mRNA (PMID 27188386)
- [NOG protein co-treated with Phenylmercuric Acetate co-treated with dorsomorphin co-treated with 4-(5-benzo(1,3)dioxol-5-yl-4-pyridin-2-yl-1H-imidazol-2-yl)benzamide] results in increased expression of HS3ST5 mRNA (PMID 27188386)
- [NOG protein co-treated with Valproic Acid co-treated with dorsomorphin co-treated with 4-(5-benzo(1,3)dioxol-5-yl-4-pyridin-2-yl-1H-imidazol-2-yl)benzamide] results in increased expression of HS3ST5 mRNA (PMID 27188386)
- [NOG protein co-treated with Vorinostat co-treated with dorsomorphin co-treated with 4-(5-benzo(1,3)dioxol-5-yl-4-pyridin-2-yl-1H-imidazol-2-yl)benzamide] results in decreased expression of HS3ST6 mRNA (PMID 27188386)
- [NOG protein co-treated with methylmercuric chloride co-treated with dorsomorphin co-treated with 4-(5-benzo(1,3)dioxol-5-yl-4-pyridin-2-yl-1H-imidazol-2-yl)benzamide] results in increased expression of HS6ST2 mRNA (PMID 27188386)
- [NOG protein co-treated with Valproic Acid co-treated with dorsomorphin co-treated with 4-(5-benzo(1,3)dioxol-5-yl-4-pyridin-2-yl-1H-imidazol-2-yl)benzamide] results in increased expression of HS6ST3 mRNA (PMID 27188386)
- [NOG protein co-treated with trichostatin A co-treated with dorsomorphin co-treated with 4-(5-benzo(1,3)dioxol-5-yl-4-pyridin-2-yl-1H-imidazol-2-yl)benzamide] results in decreased expression of HSBP1 mRNA (PMID 27188386)
- [NOG protein co-treated with Phenylmercuric Acetate co-treated with dorsomorphin co-treated with 4-(5-benzo(1,3)dioxol-5-yl-4-pyridin-2-yl-1H-imidazol-2-yl)benzamide] results in increased expression of HSBP1L1 mRNA (PMID 27188386)
- [NOG protein co-treated with entinostat co-treated with dorsomorphin co-treated with 4-(5-benzo(1,3)dioxol-5-yl-4-pyridin-2-yl-1H-imidazol-2-yl)benzamide] results in increased expression of HSD11B2 mRNA (PMID 27188386)
- [NOG protein co-treated with Valproic Acid co-treated with dorsomorphin co-treated with 4-(5-benzo(1,3)dioxol-5-yl-4-pyridin-2-yl-1H-imidazol-2-yl)benzamide] results in increased expression of HSD11B2 mRNA (PMID 27188386)
- [NOG protein co-treated with Valproic Acid co-treated with dorsomorphin co-treated with 4-(5-benzo(1,3)dioxol-5-yl-4-pyridin-2-yl-1H-imidazol-2-yl)benzamide] results in decreased expression of HSD17B12 mRNA (PMID 27188386)
- [NOG protein co-treated with Phenylmercuric Acetate co-treated with dorsomorphin co-treated with 4-(5-benzo(1,3)dioxol-5-yl-4-pyridin-2-yl-1H-imidazol-2-yl)benzamide] results in decreased expression of HSD17B6 mRNA (PMID 27188386)
- [NOG protein co-treated with trichostatin A co-treated with dorsomorphin co-treated with 4-(5-benzo(1,3)dioxol-5-yl-4-pyridin-2-yl-1H-imidazol-2-yl)benzamide] results in increased expression of HSD17B6 mRNA (PMID 27188386)
- [NOG protein co-treated with Vorinostat co-treated with dorsomorphin co-treated with 4-(5-benzo(1,3)dioxol-5-yl-4-pyridin-2-yl-1H-imidazol-2-yl)benzamide] results in increased expression of HSD17B6 mRNA (PMID 27188386)
- [NOG protein co-treated with mercuric bromide co-treated with dorsomorphin co-treated with 4-(5-benzo(1,3)dioxol-5-yl-4-pyridin-2-yl-1H-imidazol-2-yl)benzamide] results in decreased expression of HSD17B8 mRNA (PMID 27188386)
- [NOG protein co-treated with p-Chloromercuribenzoic Acid co-treated with dorsomorphin co-treated with 4-(5-benzo(1,3)dioxol-5-yl-4-pyridin-2-yl-1H-imidazol-2-yl)benzamide] results in decreased expression of HSD17B8 mRNA (PMID 27188386)
- [NOG protein co-treated with Phenylmercuric Acetate co-treated with dorsomorphin co-treated with 4-(5-benzo(1,3)dioxol-5-yl-4-pyridin-2-yl-1H-imidazol-2-yl)benzamide] results in decreased expression of HSD17B8 mRNA (PMID 27188386)
- [NOG protein co-treated with entinostat co-treated with dorsomorphin co-treated with 4-(5-benzo(1,3)dioxol-5-yl-4-pyridin-2-yl-1H-imidazol-2-yl)benzamide] results in decreased expression of HSF2 mRNA (PMID 27188386)
- [NOG protein co-treated with Phenylmercuric Acetate co-treated with dorsomorphin co-treated with 4-(5-benzo(1,3)dioxol-5-yl-4-pyridin-2-yl-1H-imidazol-2-yl)benzamide] results in decreased expression of HSF2 mRNA (PMID 27188386)
- [NOG protein co-treated with trichostatin A co-treated with dorsomorphin co-treated with 4-(5-benzo(1,3)dioxol-5-yl-4-pyridin-2-yl-1H-imidazol-2-yl)benzamide] results in decreased expression of HSF2 mRNA (PMID 27188386)
- [NOG protein co-treated with entinostat co-treated with dorsomorphin co-treated with 4-(5-benzo(1,3)dioxol-5-yl-4-pyridin-2-yl-1H-imidazol-2-yl)benzamide] results in increased expression of HSPA12A mRNA (PMID 27188386)
- [NOG protein co-treated with p-Chloromercuribenzoic Acid co-treated with dorsomorphin co-treated with 4-(5-benzo(1,3)dioxol-5-yl-4-pyridin-2-yl-1H-imidazol-2-yl)benzamide] results in increased expression of HSPA12A mRNA (PMID 27188386)
- [NOG protein co-treated with Valproic Acid co-treated with dorsomorphin co-treated with 4-(5-benzo(1,3)dioxol-5-yl-4-pyridin-2-yl-1H-imidazol-2-yl)benzamide] results in increased expression of HSPA12A mRNA (PMID 27188386)
- [NOG protein co-treated with entinostat co-treated with dorsomorphin co-treated with 4-(5-benzo(1,3)dioxol-5-yl-4-pyridin-2-yl-1H-imidazol-2-yl)benzamide] results in increased expression of HSPA12B mRNA (PMID 27188386)
- [NOG protein co-treated with p-Chloromercuribenzoic Acid co-treated with dorsomorphin co-treated with 4-(5-benzo(1,3)dioxol-5-yl-4-pyridin-2-yl-1H-imidazol-2-yl)benzamide] results in increased expression of HSPA1A mRNA (PMID 27188386)
- [NOG protein co-treated with p-Chloromercuribenzoic Acid co-treated with dorsomorphin co-treated with 4-(5-benzo(1,3)dioxol-5-yl-4-pyridin-2-yl-1H-imidazol-2-yl)benzamide] results in increased expression of HSPA1L mRNA (PMID 27188386)
- [NOG protein co-treated with entinostat co-treated with dorsomorphin co-treated with 4-(5-benzo(1,3)dioxol-5-yl-4-pyridin-2-yl-1H-imidazol-2-yl)benzamide] results in increased expression of HSPA2 mRNA (PMID 27188386)
- [NOG protein co-treated with Valproic Acid co-treated with dorsomorphin co-treated with 4-(5-benzo(1,3)dioxol-5-yl-4-pyridin-2-yl-1H-imidazol-2-yl)benzamide] results in increased expression of HSPA2 mRNA (PMID 27188386)
- [NOG protein co-treated with methylmercuric chloride co-treated with dorsomorphin co-treated with 4-(5-benzo(1,3)dioxol-5-yl-4-pyridin-2-yl-1H-imidazol-2-yl)benzamide] results in increased expression of HSPA4 mRNA (PMID 27188386)
- [NOG protein co-treated with entinostat co-treated with dorsomorphin co-treated with 4-(5-benzo(1,3)dioxol-5-yl-4-pyridin-2-yl-1H-imidazol-2-yl)benzamide] results in increased expression of HSPA4L mRNA (PMID 27188386)
- [NOG protein co-treated with mercuric bromide co-treated with dorsomorphin co-treated with 4-(5-benzo(1,3)dioxol-5-yl-4-pyridin-2-yl-1H-imidazol-2-yl)benzamide] results in increased expression of HSPA4L mRNA (PMID 27188386)
- [NOG protein co-treated with Panobinostat co-treated with dorsomorphin co-treated with 4-(5-benzo(1,3)dioxol-5-yl-4-pyridin-2-yl-1H-imidazol-2-yl)benzamide] results in increased expression of HSPA4L mRNA (PMID 27188386)
- [NOG protein co-treated with p-Chloromercuribenzoic Acid co-treated with dorsomorphin co-treated with 4-(5-benzo(1,3)dioxol-5-yl-4-pyridin-2-yl-1H-imidazol-2-yl)benzamide] results in increased expression of HSPA4L mRNA (PMID 27188386)
- [NOG protein co-treated with Phenylmercuric Acetate co-treated with dorsomorphin co-treated with 4-(5-benzo(1,3)dioxol-5-yl-4-pyridin-2-yl-1H-imidazol-2-yl)benzamide] results in increased expression of HSPA4L mRNA (PMID 27188386)
- [NOG protein co-treated with trichostatin A co-treated with dorsomorphin co-treated with 4-(5-benzo(1,3)dioxol-5-yl-4-pyridin-2-yl-1H-imidazol-2-yl)benzamide] results in increased expression of HSPA4L mRNA (PMID 27188386)
- [NOG protein co-treated with Valproic Acid co-treated with dorsomorphin co-treated with 4-(5-benzo(1,3)dioxol-5-yl-4-pyridin-2-yl-1H-imidazol-2-yl)benzamide] results in increased expression of HSPA4L mRNA (PMID 27188386)
- [NOG protein co-treated with p-Chloromercuribenzoic Acid co-treated with dorsomorphin co-treated with 4-(5-benzo(1,3)dioxol-5-yl-4-pyridin-2-yl-1H-imidazol-2-yl)benzamide] results in increased expression of HSPA6 mRNA (PMID 27188386)
- [NOG protein co-treated with entinostat co-treated with dorsomorphin co-treated with 4-(5-benzo(1,3)dioxol-5-yl-4-pyridin-2-yl-1H-imidazol-2-yl)benzamide] results in increased expression of HSPA9 mRNA (PMID 27188386)
- [NOG protein co-treated with Valproic Acid co-treated with dorsomorphin co-treated with 4-(5-benzo(1,3)dioxol-5-yl-4-pyridin-2-yl-1H-imidazol-2-yl)benzamide] results in increased expression of HSPA9 mRNA (PMID 27188386)
- [NOG protein co-treated with entinostat co-treated with dorsomorphin co-treated with 4-(5-benzo(1,3)dioxol-5-yl-4-pyridin-2-yl-1H-imidazol-2-yl)benzamide] results in increased expression of HSPB8 mRNA (PMID 27188386)
- [NOG protein co-treated with mercuric bromide co-treated with dorsomorphin co-treated with 4-(5-benzo(1,3)dioxol-5-yl-4-pyridin-2-yl-1H-imidazol-2-yl)benzamide] results in increased expression of HSPB8 mRNA (PMID 27188386)
- [NOG protein co-treated with Phenylmercuric Acetate co-treated with dorsomorphin co-treated with 4-(5-benzo(1,3)dioxol-5-yl-4-pyridin-2-yl-1H-imidazol-2-yl)benzamide] results in increased expression of HSPB8 mRNA (PMID 27188386)
- [NOG protein co-treated with Valproic Acid co-treated with dorsomorphin co-treated with 4-(5-benzo(1,3)dioxol-5-yl-4-pyridin-2-yl-1H-imidazol-2-yl)benzamide] results in increased expression of HSPB8 mRNA (PMID 27188386)
- [NOG protein co-treated with p-Chloromercuribenzoic Acid co-treated with dorsomorphin co-treated with 4-(5-benzo(1,3)dioxol-5-yl-4-pyridin-2-yl-1H-imidazol-2-yl)benzamide] results in increased expression of HSPD1 mRNA (PMID 27188386)
